NDC80: innate immunity interactions
Curated in InnateDB. Organism: Homo sapiens.

- ATF4 interacts with NDC80 (physical association). two hybrid, PMID 25416956
- ATP5O interacts with NDC80 (physical association). two hybrid, PMID 25416956
- ZWINT interacts with NDC80 (physical association). affinity chromatography technology, PMID 20360068; affinity chromatography technology, PMID 15824131; anti tag coimmunoprecipitation, epithelial cell, embryonic kidney cell line, PMID 26186194